Organism: Bacillus licheniformis (strain ATCC 14580 / DSM 13 / JCM 2505 / CCUG 7422 / NBRC 12200 / NCIMB 9375 / NCTC 10341 / NRRL NRS-1264 / Gibson 46)

Member: Acetoin utilization protein AcuA, gene acuA (BL00376), UniProt Q65G33, EC 2.3.1.-
  L-lysyl-[protein] + acetyl-CoA = N(6)-acetyl-L-lysyl-[protein] + CoA + H(+) [RHEA:45948]
  Function: An acetyltransferase responsible for catalyzing the N6-acetylation of lysine residues in various enzymes (By similarity). Inactivates acetyl-CoA synthetase AcsA via acetylation at a Lys residue (By similarity) (PubMed:20524112). Inhibits the activity of AcsA via two modes, first by binding to its C-terminal domain and then by acetylating it (By similarity). The AcuA-AcsA complex possesses intrinsic phosphotransacetylase activity, generating acetyl-CoA from acetylphosphate and CoA which is subsequently used by AcuA as an acetyl-group donor molecule to catalyze the acetylation of AcsA at a Lys residue (By similarity). Also acetylates MenE in the presence of acetyl-CoA in vitro, probably to reduce cell growth (By similarity). Part of the acuABC operon, which is possibly involved in the breakdown of acetoin and butanediol (By similarity).
  Evidence for the pathway: by similarity

Pathway: acetoin degradation (ketone degradation) in Bacillus licheniformis (strain ATCC 14580 / DSM 13 / JCM 2505 / CCUG 7422 / NBRC 12200 / NCIMB 9375 / NCTC 10341 / NRRL NRS-1264 / Gibson 46).
